Organism: Homo sapiens

Ligands in cell-cell communication lists:
- VWF (von Willebrand factor): listed by CellPhoneDB (via LIANA), CellPhoneDB v5, LIANA consensus, OmniPath ligrecextra; Signaling by von Willebrand factor; ligand-receptor
- F2 (Prothrombin): listed by CellPhoneDB (via LIANA), CellPhoneDB v5, OmniPath ligrecextra; Adhesion by Prothrombin; ligand-receptor
- GP5+GP9: listed by Cellinker (via LIANA)

Receptor: GP1BA+GP1BB